RAD9 (SGD:S000002625)
Organism: Saccharomyces cerevisiae S288C
Type: Gene Ontology causal activity model

Annotated activities:
- RAD9 has double-stranded DNA binding [direct assay: PMID 17726056]
- RAD9 has enzyme activator activity [mutant phenotype: PMID 24302356]
- RAD9 has histone binding [direct assay: PMID 17721446]
- RAD9 acts in DNA damage checkpoint signaling [mutant phenotype: PMID 9564050]
- RAD9 acts in mitotic intra-S DNA damage checkpoint signaling [mutant phenotype: PMID 17721446]
- RAD9 acts in regulation of cell cycle [genetic interaction: PMID 2664461]
- RAD9 acts in negative regulation of DNA strand resection involved in replication fork processing [mutant phenotype: PMID 25637499]
- RAD9 acts in nucleotide-excision repair [mutant phenotype: PMID 11267834]
- RAD9 acts in double-strand break repair [mutant phenotype: PMID 26490958]
- RAD9 acts in positive regulation of transcription by RNA polymerase II [mutant phenotype: PMID 8670896]
- RAD9 acts in DNA repair [mutant phenotype: PMID 2664461]
- RAD9 acts in mitotic G1 DNA damage checkpoint signaling [mutant phenotype: PMID 16166626]
Other statements:
- RAD9 (located in chromatin) [direct assay: PMID 17721446]